Repression of Gbx2 expression leads to foxi1 expression, increased
Key event relationship 2436, AOP-Wiki
Upstream event: Repression of Gbx2 expression
Downstream event: foxi1 expression, increased

Taxa (evidence): zebrafish (high)
Life stages: Larvae (moderate)
Sex: Unspecific

Part of:
- GSK3beta inactivation leading to increased mortality via defects in developing inner ear (AOP 410)

Description:
Repression of Gbx2 expression leads to increased expression of foxi1.

Weight of evidence:
Gbx2 exhibits DNA-binding transcription factor activity, RNA polymerase II-specific. Involved in cerebellum development; iridophore differentiation; and telencephalon regionalization. Predicted to localize to nucleus. Is expressed in several structures, including midbrain hindbrain boundary neural keel; midbrain hindbrain boundary neural rod; midbrain neural rod; nervous system; and presumptive rhombomere 1 (ZFIN Gene: Gbx2, n.d.). After MHB establishment, murine gbx2 expression continues in the anterior hindbrain, suggesting later developmental roles for this gene. Li et al. (2002) showed different requirements for gbx2 in cerebellum formation depending on the loci along the mediolateral axis (J. Y. H. Li et al., 2002). In zebrafish, gbx2 expression persists in the isthmus until at least the hatching stage (Kikuta et al., 2003), and the roles of gbx2 are conserved in the developing anterior hindbrain, including nV cranial motor neurons, in zebrafish and mice (Burroughs-Garcia et al., 2011).
A number of studies have shown that Gbx2 represses many developmental regulatory genes during MHB development including foxi1b (Nakamura, 2001; Rhinn & Brand, 2001; Simeone, 2000). Thus, Gbx2 may be a multifunctional transcriptional factor, although the mechanisms of the differential regulation of its activity during development are unknown (Nakayama et al., 2017). In (Nakayama et al., 2017) study Gbx2 has been shown to downregulate Foxi1 in zebrafish embryos.
Foxi1 exhibits DNA-binding transcription factor activity. Involved in several processes, including animal organ development; epidermal cell fate specification; and neuron development. Predicted to localize to nucleus. Is expressed in several structures, including ectoderm; epibranchial ganglion; head; neural crest; and neurogenic field (ZFIN Gene: Foxi1, n.d.).

Biological plausibility:
Foxi1 is one of the downstream genes regulated by gbx2 transcription factor. Downregulation of gbx2 leads to increased foxi1 expression in zebrafish embryos.
- (Nakayama et al., 2017) sought to comprehensively identify the target genes of zebrafish gbx2 at the end of gastrulation by microarray analysis. Eight genes that had been shown by the microarray data to be downregulated (Group C, otx1b, otx2, hoxb5b, msi2b, neurog1; Group D, pou5f3; Group F, her5, foxi1) were indeed immediately downregulated in hsp-gbx2+ embryos. Most of the genes that were identified as upregulated or downregulated in the microarray analysis were confirmed by qPCR analysis. WISH (whole mount in situ hybridization) further confirmed the alterations in expression for 6 out of the 12 genes examined (otx2, otx1b, her5, hesx1, klf2a, and pou5f3). Failure to detect the expression alterations of the remaining genes with WISH is likely due to the non-quantitative nature of the WISH technique, which can only detect marked differences in expression levels. It is additionally possible that gbx2 induction affected broad and low-level expression that was undetectable by their conventional WISH technique. Still, the qPCR and WISH results together confirmed the reliability of the comprehensive microarray analysis (Nakayama et al., 2017).

Empirical evidence:
No Data

Uncertainties and inconsistencies:
Failure to detect the expression alterations of the remaining genes with WISH is likely due to the non-quantitative nature of the WISH technique, which can only detect marked differences in expression levels. It is additionally possible that gbx2 induction affected broad and low-level expression that was undetectable by their conventional WISH technique. Still, the qPCR and WISH results together confirmed the reliability of the comprehensive microarray analysis (Nakayama et al., 2017).

Known modulating factors:
No Data

Quantitative understanding:
No Data

Response-response relationship:
No Data

Time scale:
(Wang et al., 2018) have shown that gbx2 is expressed in zebrafish (Danio rerio) embryos only after the late gastrula stage in the anterior hindbrain.

Feedback loops:
No Data

Taxonomic applicability:
The gastrulation brain homebox (Gbx) group of transcription factor genes, composed of two genes, gbx1 and gbx2, in vertebrates, is also present in invertebrates (Chiang et al., 1995), and can be regarded as widely conserved among animals (Wang et al., 2018). Gbx2 functions in a variety of developmental processes after midbrain-hindbrain boundary (MHB) establishment. (Burroughs-Garcia et al., 2011) data demonstrate that the role of gbx2 in anterior hindbrain development is functionally conserved between zebrafish and mice. This gene was shown to be required for neural crest (NC) formation in mice (B. Li et al., 2009; Roeseler et al., 2012). In Xenopus gbx2 is the earliest factor for specifying neural crest (NC) cells, and that gbx2 is directly regulated by NC inducing signaling pathways, such as Wnt/β-catenin signaling (Li et al., 2009).
Foxi I class genes have been described in zebrafish(Hans et al., 2004; Solomon et al., 2003), humans (Larsson et al., 1995; Pierrou et al., 1994), mouse (Hulander et al., 1998; Overdier et al., 1997), rat (Clevidence et al., 1993) and Xenopus (Lef et al., 1994, 1996). However, it is unclear whether zebrafish foxi1 is orthologous to any one of these genes. The Xenopus FoxI1c (Lef et al., 1996), FoxI1a and FoxI1b genes (Lef et al., 1994) share the highest degree of sequence conservation with the zebrafish gene. The expression pattern of the two Xenopus pseudoallelic variants FoxI1a/b does not suggest functional similarity to zebrafish foxi1. Of the three Xenopus FoxI genes, FoxI1c (XFD-10) is most similar to foxi1 in sequence. However, Xenopus FoxI1c was reported to be expressed in the neuroectoderm and somites but not in the otic placode, unlike the pattern for foxi1 reported in (Lef et al., 1996). (Pohl et al., 2002) report provides a more detailed description of Xenopus FoxI1c, which suggests that this gene is expressed in preplacodal tissue and the branchial arches, similar to observations for zebrafish foxi1. Thus, it appears probable that Xenopus FoxI1c represents the ortholog of zebrafish foxi1 (Solomon et al., 2003).

References:
Burroughs-Garcia, J., Sittaramane, V., Chandrasekhar, A., & Waters, S. T. (2011). Evolutionarily conserved function of Gbx2 in anterior hindbrain development. Developmental Dynamics, 240(4), 828–838. https://doi.org/10.1002/dvdy.22589
Chiang, C., Young, K. E., & Beachy, P. A. (1995). Control of Drosophila tracheal branching by the novel homeodomain gene unplugged, a regulatory target for genes of the bithorax complex. Development, 121(11), 3901–3912.
Clevidence, D. E., Overdier, D. G., Taot, W., Qian, X., Pani, L., Lait, E., & Costa, R. H. (1993). Identification of nine tissue-specific transcription factors of the hepatocyte nuclear factor 3/forkhead DNA-binding-domain family (tissue-specific transcription factors/gene family/differentiation). In Proc. Natl. Acad. Sci. USA (Vol. 90).
Hans, S., Liu, D., & Westerfield, M. (2004). Pax8 and Pax2a function synergistically in otic specification, downstream of the Foxi1 and Dlx3b transcription factors. Development, 131(20), 5091–5102. https://doi.org/10.1242/dev.01346
Hulander, M., Wurst, W., Carlsson, P., & Enerbäck, S. (1998). The winged helix transcription factor FKh10 is required for normal development of the inner ear. Nature Genetics, 20(4), 374–376. https://doi.org/10.1038/3850
Kikuta, H., Kanai, M., Ito, Y., & Yamasu, K. (2003). gbx2 Homeobox Gene Is Required for the Maintenance of the Isthmic Region in the Zebrafish Embryonic Brain. Developmental Dynamics, 228(3), 433–450. https://doi.org/10.1002/dvdy.10409
Larsson, C., Hellqvist, M., Pierrou, S., White, I., Enerback, S. and, & Carlsson, P. (1995). Chromosomal Localization of Six Human Forkhead Genes, freac-1 (FKHL5), -3 (FKHL7), -4 (FKHL8), -5 (FKHL9), -6 (FKHL10), and -8 (FKHL12). Genomics, 30, 464–469.
Lef, J., Clement, J. H., Oschwald, R., Köster, M., & Knöchel, W. (1994). Spatial and temporal transcription patterns of the forkhead related XFD-2/XFD-2′ genes in Xenopus laevis embryos. Mechanisms of Development, 45(2), 117–126. https://doi.org/10.1016/0925-4773(94)90025-6
Lef, J., Dege, P., Scheucher, M., Forsbach-Birk, V., Clement, J. H., & Knöchel, W. (1996). A fork head related multigene family is transcribed in Xenopus laevis embryos. International Journal of Developmental Biology, 40(1), 245–253. https://doi.org/10.1387/ijdb.8735935
Li, B., Kuriyama, S., Moreno, M., & Mayor, R. (2009). The posteriorizing gene Gbx2 is a direct target of Wnt signalling and the earliest factor in neural crest induction. Development, 136(19), 3267–3278. https://doi.org/10.1242/dev.036954
Li, J. Y. H., Lao, Z., & Joyner, A. L. (2002). Changing requirements for Gbx2 in development of the cerebellum and maintenance of the Mid/hindbrain organizer. Neuron, 36(1), 31–43. https://doi.org/10.1016/S0896-6273(02)00935-2
Nakamura, H. (2001). Regionalization of the optic tectum: Combinations of gene expression that define the tectum. Trends in Neurosciences, 24(1), 32–39. https://doi.org/10.1016/S0166-2236(00)01676-3
Nakayama, Y., Inomata, C., Yuikawa, T., Tsuda, S., & Yamasu, K. (2017). Comprehensive analysis of target genes in zebrafish embryos reveals gbx2 involvement in neurogenesis. Developmental Biology, 430(1), 237–248. https://doi.org/10.1016/j.ydbio.2017.07.015
Overdier, D. G., Ye, H., Peterson, R. S., Clevidence, D. E., & Costa, R. H. (1997). The Winged Helix Transcriptional Activator HFH-3 Is Expressed in the Distal Tubules of Embryonic and Adult Mouse Kidney*. In THE JOURNAL OF BIOLOGICAL CHEMISTRY (Vol. 272, Issue 21). https://doi.org/10.1074/jbc.272.21.13725
Pierrou, S., Hellqvist, M., Samuelsson, L., Enerbäck, S., & Carlsson, P. (1994). Cloning and characterization of seven human forkhead proteins: Binding site specificity and DNA bending. EMBO Journal, 13(20), 5002–5012. https://doi.org/10.1002/j.1460-2075.1994.tb06827.x
Pohl, B. S., Knöchel, S., Dillinger, K., & Knöchel, W. (2002). Sequence and expression of FoxB2 (XFD-5) and FoxI1c (XFD-10) in Xenopus embryogenesis. Mechanisms of Development, 117(1–2), 283–287. https://doi.org/10.1016/S0925-4773(02)00184-3
Rhinn, M., & Brand, M. (2001). The midbrain-hindbrain boundary organizer. Current Opinion in Neurobiology, 11(1), 34–42. https://doi.org/10.1016/S0959-4388(00)00171-9
Roeseler, D. A., Sachdev, S., Buckley, D. M., Joshi, T., & Wu, D. K. (2012). Elongation Factor 1 alpha1 and Genes Associated with Usher Syndromes Are Downstream Targets of GBX2. PLoS ONE, 7(11), 47366. https://doi.org/10.1371/journal.pone.0047366
Simeone, A. (2000). Positioning the isthmic organizer - Where Otx2 and Gbx2 meet. Trends in Genetics, 16(6), 237–240. https://doi.org/10.1016/S0168-9525(00)02000-X
Solomon, K. S., Kudoh, T., Dawid, I. B., & Fritz, A. (2003). Zebrafish foxi1 mediates otic placode formation and jaw development. Development, 130(5), 929–940. https://doi.org/10.1242/dev.00308
Wang, Z., Nakayama, Y., Tsuda, S., & Yamasu, K. (2018). The role of gastrulation brain homeobox 2 (gbx2) in the development of the ventral telencephalon in zebrafish embryos. Differentiation, 99(December 2017), 28–40. https://doi.org/10.1016/j.diff.2017.12.005
ZFIN Gene: foxi1. (n.d.). Retrieved April 12, 2021, from https://zfin.org/ZDB-GENE-030505-1
ZFIN Gene: gbx2. (n.d.). Retrieved April 12, 2021, from https://zfin.org/ZDB-GENE-020509-2